A mathematical model

Component membrane
  values: V = -86.2 millivolt, R = 8314.47 joule per mole kelvin, T = 310 kelvin, F = 96485.3 coulomb per millimole, Cm = 0.185 microF, V_c = 0.016404 micrometre3
  d(V)/dtime = -(i_K1 + i_to + i_Kr + i_Ks + i_CaL + i_NaK + i_Na + i_b_Na + i_NaCa + i_b_Ca + i_p_K + i_p_Ca + i_Stim)
Component reversal_potentials
  values: P_kna = 0.03
  E_Na = R * T / F * ln(Na_o / Na_i)
  E_K = R * T / F * ln(K_o / K_i)
  E_Ks = R * T / F * ln((K_o + P_kna * Na_o) / (K_i + P_kna * Na_i))
  E_Ca = 0.5 * R * T / F * ln(Ca_o / Ca_i)
Component inward_rectifier_potassium_current
  values: g_K1 = 5.405 nanoS per picoF
  alpha_K1 = 0.1 / (1 + exp(0.06 * (V - E_K - 200)))
  beta_K1 = (3 * exp(0.0002 * (V - E_K + 100)) + 1 * exp(0.1 * (V - E_K - 10))) / (1 + exp((-0.5) * (V - E_K)))
  xK1_inf = alpha_K1 / (alpha_K1 + beta_K1)
  i_K1 = g_K1 * xK1_inf * sqrt(K_o / 5.4) * (V - E_K)
Component rapid_time_dependent_potassium_current
  values: g_Kr = 0.096 nanoS per picoF
  i_Kr = g_Kr * sqrt(K_o / 5.4) * Xr1 * Xr2 * (V - E_K)
Component rapid_time_dependent_potassium_current_Xr1_gate
  values: Xr1 = 0
  xr1_inf = 1 / (1 + exp((-26 - V) / 7))
  alpha_xr1 = 450 / (1 + exp((-45 - V) / 10))
  beta_xr1 = 6 / (1 + exp((V + 30) / 11.5))
  tau_xr1 = 1 * alpha_xr1 * beta_xr1
  d(Xr1)/dtime = (xr1_inf - Xr1) / tau_xr1
Component rapid_time_dependent_potassium_current_Xr2_gate
  values: Xr2 = 1
  xr2_inf = 1 / (1 + exp((V + 88) / 24))
  alpha_xr2 = 3 / (1 + exp((-60 - V) / 20))
  beta_xr2 = 1.12 / (1 + exp((V - 60) / 20))
  tau_xr2 = 1 * alpha_xr2 * beta_xr2
  d(Xr2)/dtime = (xr2_inf - Xr2) / tau_xr2
Component slow_time_dependent_potassium_current
  values: g_Ks = 0.245 nanoS per picoF
  i_Ks = g_Ks * Xs^2 * (V - E_Ks)
Component slow_time_dependent_potassium_current_Xs_gate
  values: Xs = 0
  xs_inf = 1 / (1 + exp((-5 - V) / 14))
  alpha_xs = 1100 / sqrt(1 + exp((-10 - V) / 6))
  beta_xs = 1 / (1 + exp((V - 60) / 20))
  tau_xs = 1 * alpha_xs * beta_xs
  d(Xs)/dtime = (xs_inf - Xs) / tau_xs
Component fast_sodium_current
  values: g_Na = 14.838 nanoS per picoF
  i_Na = g_Na * m^3 * h * j * (V - E_Na)
Component fast_sodium_current_m_gate
  values: m = 0
  m_inf = 1 / (1 + exp((-56.86 - V) / 9.03))^2
  alpha_m = 1 / (1 + exp((-60 - V) / 5))
  beta_m = 0.1 / (1 + exp((V + 35) / 5)) + 0.1 / (1 + exp((V - 50) / 200))
  tau_m = 1 * alpha_m * beta_m
  d(m)/dtime = (m_inf - m) / tau_m
Component fast_sodium_current_h_gate
  values: h = 0.75
  h_inf = 1 / (1 + exp((V + 71.55) / 7.43))^2
  alpha_h = {0.057 * exp((-(V + 80)) / 6.8) if V < -40; otherwise 0}
  beta_h = {2.7 * exp(0.079 * V) + 310000 * exp(0.3485 * V) if V < -40; otherwise 0.77 / (0.13 * (1 + exp((V + 10.66) / (-11.1))))}
  tau_h = 1 / (alpha_h + beta_h)
  d(h)/dtime = (h_inf - h) / tau_h
Component fast_sodium_current_j_gate
  values: j = 0.75
  j_inf = 1 / (1 + exp((V + 71.55) / 7.43))^2
  alpha_j = {((-25428) * exp(0.2444 * V) - 6.948e-06 * exp((-0.04391) * V)) * (V + 37.78) / 1 / (1 + exp(0.311 * (V + 79.23))) if V < -40; otherwise 0}
  beta_j = {0.02424 * exp((-0.01052) * V) / (1 + exp((-0.1378) * (V + 40.14))) if V < -40; otherwise 0.6 * exp(0.057 * V) / (1 + exp((-0.1) * (V + 32)))}
  tau_j = 1 / (alpha_j + beta_j)
  d(j)/dtime = (j_inf - j) / tau_j
Component sodium_background_current
  values: g_bna = 0.00029 nanoS per picoF
  i_b_Na = g_bna * (V - E_Na)
Component L_type_Ca_current
  values: g_CaL = 0.000175 litre per farad second
  i_CaL = g_CaL * d * f * fCa * 4 * V * F^2 / (R * T) * (Ca_i * exp(2 * V * F / (R * T)) - 0.341 * Ca_o) / (exp(2 * V * F / (R * T)) - 1)
Component L_type_Ca_current_d_gate
  values: d = 0
  d_inf = 1 / (1 + exp((-5 - V) / 7.5))
  alpha_d = 1.4 / (1 + exp((-35 - V) / 13)) + 0.25
  beta_d = 1.4 / (1 + exp((V + 5) / 5))
  gamma_d = 1 / (1 + exp((50 - V) / 20))
  tau_d = 1 * alpha_d * beta_d + gamma_d
  d(d)/dtime = (d_inf - d) / tau_d
Component L_type_Ca_current_f_gate
  values: f = 1
  f_inf = 1 / (1 + exp((V + 20) / 7))
  tau_f = 1125 * exp((-(V + 27)^2) / 240) + 80 + 165 / (1 + exp((25 - V) / 10))
  d(f)/dtime = (f_inf - f) / tau_f
Component L_type_Ca_current_fCa_gate
  values: fCa = 1
  alpha_fCa = 1 / (1 + (Ca_i / 0.000325)^8)
  beta_fCa = 0.1 / (1 + exp((Ca_i - 0.0005) / 0.0001))
  gama_fCa = 0.2 / (1 + exp((Ca_i - 0.00075) / 0.0008))
  fCa_inf = (alpha_fCa + beta_fCa + gama_fCa + 0.23) / 1.46
  tau_fCa = 2
  d_fCa = (fCa_inf - fCa) / tau_fCa
  d(fCa)/dtime = {0 if 0.01 * d_fCa > 0 and V > -60; otherwise d_fCa}
Component calcium_background_current
  values: g_bca = 0.000592 nanoS per picoF
  i_b_Ca = g_bca * (V - E_Ca)
Component transient_outward_current
  values: g_to = 0.294 nanoS per picoF
  i_to = g_to * r * s * (V - E_K)
Component transient_outward_current_s_gate
  values: s = 1
  s_inf = 1 / (1 + exp((V + 20) / 5))
  tau_s = 85 * exp((-(V + 45)^2) / 320) + 5 / (1 + exp((V - 20) / 5)) + 3
  d(s)/dtime = (s_inf - s) / tau_s
Component transient_outward_current_r_gate
  values: r = 0
  r_inf = 1 / (1 + exp((20 - V) / 6))
  tau_r = 9.5 * exp((-(V + 40)^2) / 1800) + 0.8
  d(r)/dtime = (r_inf - r) / tau_r
Component sodium_potassium_pump_current
  values: P_NaK = 1.362 picoA per picoF, K_mk = 1 millimolar, K_mNa = 40 millimolar
  i_NaK = P_NaK * K_o / (K_o + K_mk) * Na_i / (Na_i + K_mNa) / (1 + 0.1245 * exp((-0.1) * V * F / (R * T)) + 0.0353 * exp((-V) * F / (R * T)))
Component sodium_calcium_exchanger_current
  values: K_NaCa = 1000 picoA per picoF, K_sat = 0.1, alpha = 2.5, gamma = 0.35, Km_Ca = 1.38 millimolar, Km_Nai = 87.5 millimolar
  i_NaCa = K_NaCa * (exp(gamma * V * F / (R * T)) * Na_i^3 * Ca_o - exp((gamma - 1) * V * F / (R * T)) * Na_o^3 * Ca_i * alpha) / ((Km_Nai^3 + Na_o^3) * (Km_Ca + Ca_o) * (1 + K_sat * exp((gamma - 1) * V * F / (R * T))))
Component calcium_pump_current
  values: g_pCa = 0.825 picoA per picoF, K_pCa = 0.0005 millimolar
  i_p_Ca = g_pCa * Ca_i / (Ca_i + K_pCa)
Component potassium_pump_current
  values: g_pK = 0.0146 nanoS per picoF
  i_p_K = g_pK * (V - E_K) / (1 + exp((25 - V) / 5.98))
Component calcium_dynamics
  values: Ca_i = 0.0002 millimolar, Ca_o = 2 millimolar, Ca_SR = 0.2 millimolar, g = 1, tau_g = 2 millisecond, a_rel = 0.016464 millimolar per millisecond, b_rel = 0.25 millimolar, c_rel = 0.008232 millimolar per millisecond, K_up = 0.00025 millimolar, V_leak = 8e-05 per millisecond, Vmax_up = 0.000425 millimolar per millisecond, Buf_c = 0.15 millimolar, K_buf_c = 0.001 millimolar, Buf_sr = 10 millimolar, K_buf_sr = 0.3 millimolar, V_sr = 0.001094 micrometre3
  i_rel = (a_rel * Ca_SR^2 / (b_rel^2 + Ca_SR^2) + c_rel) * d * g
  i_up = Vmax_up / (1 + K_up^2 / Ca_i^2)
  i_leak = V_leak * (Ca_SR - Ca_i)
  g_inf = {1 / (1 + (Ca_i / 0.00035)^6) if Ca_i < 0.00035; otherwise 1 / (1 + (Ca_i / 0.00035)^16)}
  d_g = (g_inf - g) / tau_g
  d(g)/dtime = {0 if 0.01 * d_g > 0 and V > -60; otherwise d_g}
  Ca_i_bufc = 1 / (1 + Buf_c * K_buf_c / (Ca_i + K_buf_c)^2)
  Ca_sr_bufsr = 1 / (1 + Buf_sr * K_buf_sr / (Ca_SR + K_buf_sr)^2)
  d(Ca_i)/dtime = Ca_i_bufc * (i_leak - i_up + i_rel - 1 * (i_CaL + i_b_Ca + i_p_Ca - 2 * i_NaCa) / (2 * 1 * V_c * F) * Cm)
  d(Ca_SR)/dtime = Ca_sr_bufsr * V_c / V_sr * (i_up - (i_rel + i_leak))
Component sodium_dynamics
  values: Na_i = 11.6 millimolar, Na_o = 140 millimolar
  d(Na_i)/dtime = (-1) * (i_Na + i_b_Na + 3 * i_NaK + 3 * i_NaCa) * Cm / (1 * V_c * F)
Component potassium_dynamics
  values: K_i = 138.3 millimolar, K_o = 5.4 millimolar
  d(K_i)/dtime = (-1) * (i_K1 + i_to + i_Kr + i_Ks + i_p_K + i_Stim - 2 * i_NaK) * Cm / (1 * V_c * F)
Component stimulus_protocol
  values: IstimStart = 100 millisecond, IstimEnd = 50000 millisecond, IstimAmplitude = -52 picoA per picoF, IstimPeriod = 1000 millisecond, IstimPulseDuration = 1 millisecond
  Istim = {IstimAmplitude if time >= IstimStart and time <= IstimEnd and time - IstimStart - floor((time - IstimStart) / IstimPeriod) * IstimPeriod <= IstimPulseDuration; otherwise 0}

This is A Model For Human Ventricular Tissue - epicardial cell variant (CellML model).

Publication: PMID 14656705

This variant of the model was created by Penny Noble of Oxford University, and represents the parameters given for the epicardial cell variant in Ten Tusscher et al. 2004. This file is known to run in PCEnv and COR.
Cardiac arrhythmias and sudden cardiac death are amongst the most common causes of premature death in the devloped world. However despite their prevalance, they remain relatively poorly understood. Mathematical models, which capture the function of the beating human heart, play an important role in cardiac research. In part this is because practical experiments on human hearts are limited, and animal hearts may differ significantly in their anatomy and physiology relative to the human heart. In addition, cardiac arrhythmias are three dimensional phenomena, while experimental observations are mainly limited to surface recordings.
Existing mathematical models of human ventricular cells include:
Priebe and Beuckelmann, Electrophysiological Model of the Human Ventricular Myocyte, 1998; and
Bernus et al. A Computationally Efficient Electrophysiological Model of Human Ventricular Cells, 2002.
However, these models have their limitations, such as the fact that several of the equations are based on animal data. The aim of the 2004 study by ten Tusscher et al., is to develop a new model for human ventricular cells that is based on recent experimetnal data and that is computationally efficient for large-scale spatial simulations. A schematic diagrma of the modl can be seen in below.
The model has been described here in CellML (the raw CellML description of the ten Tusscher et al. 2004 model can be downloaded in various formats as described in ).
The complete original paper reference is cited below:
A model for human ventricular tissue, K.H.W.J. ten Tusscher, D. Noble, P.J. Noble, and A.V. Panfilov, 2004, American Journal of Physiology , 286, H1573-H1589. (Full text (HTML) and PDF versions of the article are available to subscribers on the American Journal of Physiology website.) PubMed ID: 14656705